Pathway: glycerol degradation via glycerol kinase pathway
Organism: Bacillus thuringiensis subsp. konkukian (strain 97-27)

Class: Polyol metabolism

Sub-pathway: sn-glycerol 3-phosphate from glycerol
Step 1 of 1: Glycerol kinase, gene glpK (BT9727_0947), UniProt Q6HMD5, EC 2.7.1.30
  glycerol + ATP = sn-glycerol 3-phosphate + ADP + H(+) [RHEA:21644]
  Regulation: Activated by phosphorylation and inhibited by fructose 1,6-bisphosphate (FBP).
  Evidence for the pathway: by sequence model
